Ifit2: innate immunity interactions
Curated in InnateDB. Organism: Mus musculus.

- Ifit2 interacts with Cebpd (physical association; Ifit2 dna). chromatin immunoprecipitation array, macrophage, bone marrow, PMID 19270711
- Tet2 interacts with Ifit2 (physical association; Ifit2 dna). chromatin immunoprecipitation assay, dendritic cell, bone marrow, PMID 26287468